Pathway: glycolate biosynthesis
Organism: Cereibacter sphaeroides (strain ATCC 17023 / DSM 158 / JCM 6121 / CCUG 31486 / LMG 2827 / NBRC 12203 / NCIMB 8253 / ATH 2.4.1.) (Rhodobacter sphaeroides)

Class: Organic acid metabolism

Sub-pathway: glycolate from 2-phosphoglycolate
Step 1 of 1: Phosphoglycolate phosphatase, gene cbbZ (RHOS4_28900), UniProt Q3IYC6, EC 3.1.3.18
  2-phosphoglycolate + H2O = glycolate + phosphate [RHEA:14369]
  Cofactors: Mg(2+)
  Function: Specifically catalyzes the dephosphorylation of 2-phosphoglycolate. Is involved in the dissimilation of the intracellular 2-phosphoglycolate formed during the DNA repair of 3'-phosphoglycolate ends, a major class of DNA lesions induced by oxidative stress.
  Evidence for the pathway: by sequence model
